ICA1 (Homo sapiens): relations recorded in Comparative Toxicogenomics Database
Gene-to-gene relations here were derived automatically, often by joining two papers through a shared chemical. They need not mean that one gene acts on the other.

ICA1 has its expression controlled by INS [PMID 28628672]; NOG [PMID 27188386].
ICA1 is affected by 2-methylcholine [PMID 21179406]; 2-palmitoylglycerol [PMID 37199045]; 3-isobutyl-1-methyl-7H-xanthine [PMID 28628672]; Arsenic [PMID 25304211]; CGP 52608 [PMID 28238834]; Enterolactone [PMID 19167446]; Selenium [PMID 19244175]; Vitamin E [PMID 19244175]; aflatoxin B1 [PMID 22100608]; aldehyde [PMID 25014914]; all-trans-retinoic acid [PMID 23724009]; atrazine [PMID 22378314]; benzo[a]pyrene [PMID 27901495]; bisphenol A [PMID 31601247]; bisphenol F [PMID 28628672]; butan-1-ol [PMID 29432896]; butanal [PMID 26079696]; coumestrol [PMID 19167446]; crocidolite asbestos [PMID 29523930]; dexamethasone [PMID 28628672]; dorsomorphin [PMID 27188386]; doxorubicin [PMID 29803840]; fulvestrant [PMID 31601247]; indometacin [PMID 28628672]; menadione [PMID 20044591].
ICA1 is affected by methylparaben [PMID 31745603]; paracetamol [PMID 29067470]; pentanal [PMID 26079696]; propanal [PMID 26079696]; prothioconazole [PMID 35048155]; silicon dioxide [PMID 25895662]; sodium arsenite [PMID 29301061, 34032870]; sunitinib [PMID 31533062]; valproic acid [PMID 26272509, 27188386, 29154799]; vanadyl sulfate [PMID 16330358].
ICA1 is in a complex with RORA.